SynGO synapse annotation of Lrp8
Organism: Mus musculus
Type: Gene Ontology causal activity model
Rationale: Figure 6: immunoprecipitation assays in HEK293 cells showed Apoer2 (LRP8) can interact with proteins PSD-95 (DLG4) and NR2A. Figure 7a: Apoer2 is enriched in PSD biochemical fractions similar to PSD-95 from rat brains. Figure 7b-g: Apoer2 and PSD-95 co-localize in cultured (rat) hippocampal neurons. Figure 7h,i: Immunogold EM showed Apoer2 is localized to the PSD in CA1 hippocampi Based on the known transmembrane topology of this protein, "integral component of ... membrane" term was selected.. Experimental description: M&M: "Electron Microscopy Adult - Apoer2 ICD mutant mice ..." antibody: "We thank Johannes Nimpf for Apoer2 antibodies"

Annotated activities:
1. activity of Lrp8 [cell fractionation, cell-based assay, confocal microscopy, direct assay, electron microscopy, immunodetection assay, knockout, over expression analysis, qualitative western immunoblotting: PMID 16102539]
   occurs in: postsynaptic density membrane (part of glutamatergic synapse (part of hippocampal formation)) [PMID 16102539]

Gene products: Lrp8